momilactone-A synthase
KEGG ortholog K13070
Symbol: MAS
EC: 1.1.1.295

[Reactions catalysed]
* 3beta-Hydroxy-9beta-pimara-7,15-diene-19,6beta-olide + NAD+ <=> Momilactone A + NADH + H+ (R08916)
* 3beta-Hydroxy-9beta-pimara-7,15-diene-19,6beta-olide + NADP+ <=> Momilactone A + NADPH + H+ (R08917)

[Pathways]
* Diterpenoid biosynthesis (map00904)
* Biosynthesis of secondary metabolites (map01110)

[Functional classification]
* Enzymes > 1. Oxidoreductases > 1.1  Acting on the CH-OH group of donors > 1.1.1  With NAD+ or NADP+ as acceptor > 1.1.1.295  momilactone-A synthase

[Genes in model organisms]
* Oryza sativa japonica (Japanese rice): OsJ_13988

[References]
* Shimura K et al. Identification of a biosynthetic gene cluster in rice for momilactones. J Biol Chem 282:34013-8 (2007) doi:10.1074/jbc.M703344200
* Atawong A et al. Biosynthesis of rice phytoalexin: enzymatic conversion of 3beta-hydroxy-9beta-pimara-7,15-dien-19,6beta-olide to momilactone A. Biosci Biotechnol Biochem 66:566-70 (2002) doi:10.1271/bbb.66.566
